A compound

## Properties
Formula: C10H16
Exact mass: 136.1252
Mol weight: 136.23

## Reactions
Geranyl diphosphate <=> this compound + Diphosphate (R05765, EC 4.2.3.119)

## Pathways
Monoterpenoid biosynthesis (map00902)
Biosynthesis of terpenoids and steroids (map01062)
Metabolic pathways (map01100)
Biosynthesis of secondary metabolites (map01110)

## Classification
Lipids > PR  Prenol lipids > PR01 Isoprenoids > PR0102 C10 isoprenoids (monoterpenes) > PR010212 Bicyclic monoterpenoids
Phytochemical compounds > Terpenoids > Monoterpenoids (C10) > Cyclic monoterpenes
Secondary metabolites in pathway maps [br08011.html] > Biosynthetic pathways and modules of secondary metabolites

The compound described above: (-)-alpha-Pinene
KEGG compound C06308
Also called: (1S,5S)-2,6,6-Trimethylbicyclo[3.1.1]hept-2-ene

## Cross-references
CAS: 7785-26-4
PubChem: 8544
ChEBI: 28660
KNApSAcK: C00035786
J-GLOBAL: J95.400D
